Pathway: L-valine biosynthesis
Organism: Burkholderia mallei (strain ATCC 23344)

Class: Amino-acid biosynthesis

Sub-pathway: L-valine from pyruvate
Step 2 of 4: Ketol-acid reductoisomerase (NADP(+)), gene ilvC (BMA1846), UniProt Q62IM0, EC 1.1.1.86
  (2R)-2,3-dihydroxy-3-methylbutanoate + NADP(+) = (2S)-2-acetolactate + NADPH + H(+) [RHEA:22068]
  (2R,3R)-2,3-dihydroxy-3-methylpentanoate + NADP(+) = (S)-2-ethyl-2-hydroxy-3-oxobutanoate + NADPH + H(+) [RHEA:13493]
  Cofactors: Mg(2+)
  Function: Involved in the biosynthesis of branched-chain amino acids (BCAA). Catalyzes an alkyl-migration followed by a ketol-acid reduction of (S)-2-acetolactate (S2AL) to yield (R)-2,3-dihydroxy-isovalerate. In the isomerase reaction, S2AL is rearranged via a Mg-dependent methyl migration to produce 3-hydroxy-3-methyl-2-ketobutyrate (HMKB). In the reductase reaction, this 2-ketoacid undergoes a metal-dependent reduction by NADPH to yield (R)-2,3-dihydroxy-isovalerate.
  Evidence for the pathway: by sequence model
Step 3 of 4: Dihydroxy-acid dehydratase, gene ilvD (BMA0677), UniProt Q62LG7, EC 4.2.1.9
  (2R)-2,3-dihydroxy-3-methylbutanoate => 3-methyl-2-oxobutanoate + H2O [RHEA:24809]
  (2R,3R)-2,3-dihydroxy-3-methylpentanoate => (S)-3-methyl-2-oxopentanoate + H2O [RHEA:27694]
  Cofactors: [2Fe-2S] cluster, Mg(2+)
  Evidence for the pathway: by sequence model
